LacR regulon
Streptococcus mutans UA159, RegPrecise 3

Biological process: Lactose utilization; Galactose utilization
Effector: D-galactose-6-phosphate
Regulator family: DeoR
Regulator locus tag: SMU.1498
Regulog: LacR - Streptococcaceae
Regulator type: Transcription factor
Regulation mode: repressor
Size: 7 genes in 1 operons
Method: comparative genomics reconstruction; positions are relative to the first gene's start codon

Regulated operons:
- lacA-lacB-lacC-lacD-lacF-lacE-lacG. Site: ACTAAAGAA-(1)-AACGAAAAC at -57 (score 6). Genes: lacA (SMU.1496): Galactose-6-phosphate isomerase, LacA subunit (EC 5.3.1.26); lacB (SMU.1495): Galactose-6-phosphate isomerase, LacB subunit (EC 5.3.1.26); lacC (SMU.1494): Tagatose-6-phosphate kinase (EC 2.7.1.144); lacD (SMU.1493): Tagatose 1,6-diphosphate aldolase (EC 4.1.2.40); lacF (SMU.1492): Lactose-specific PTS, EIIA component (EC 2.7.1.69); lacE (SMU.1491): Lactose-specific PTS, EIIBC component (EC 2.7.1.69); lacG (SMU.1490): 6-phospho-beta-galactosidase (EC 3.2.1.85).
